MNXR194093: reaction in the MetaNetX namespace

Reaction: H(+) (MNXM1) + O2 (MNXM735438) + NADPH (MNXM738702) + (3S)-9,10-dihydroxy-7-methoxy-3-(2-oxopropyl)-1H,3H,4H-naphtho[2,3-c]pyran-1-one (MNXM748198) = NADP(+) (MNXM5) + semiviriditoxin (MNXM748195) + H2O (WATER)
Mass and charge balanced.
Compounds:
- H(+) (MNXM1; mnx:PROTON), H, charge 1, SMILES [H+]
- O2 (MNXM735438; chebi:15379), O2, charge 0, SMILES O=O
- NADPH (MNXM738702; chebi:57783), C21H26N7O17P3, charge -4, SMILES NC(=O)C1=CN([C@@H]2O[C@H](COP(=O)([O-])OP(=O)([O-])OC[C@H]3O[C@@H](N4C=NC5=C4N=CN=C5N)[C@H](OP(=O)([O-])[O-])[C@@H]3O)[C@@H](O)[C@H]2O)C=CC1
- (3S)-9,10-dihydroxy-7-methoxy-3-(2-oxopropyl)-1H,3H,4H-naphtho[2,3-c]pyran-1-one (MNXM748198; chebi:146011), C17H16O6, charge 0, SMILES COC1=CC(O)=C2C(=C1)C=C1C[C@@H](CC(C)=O)OC(=O)C1=C2O
- NADP(+) (MNXM5; chebi:58349), C21H25N7O17P3, charge -3, SMILES NC(=O)C1=CC=C[N+]([C@@H]2O[C@H](COP(=O)([O-])OP(=O)([O-])OC[C@H]3O[C@@H](N4C=NC5=C4N=CN=C5N)[C@H](OP(=O)([O-])[O-])[C@@H]3O)[C@@H](O)[C@H]2O)=C1
- semiviriditoxin (MNXM748195; chebi:146008), C17H16O7, charge 0, SMILES COC(=O)C[C@@H]1CC2=CC3=CC(OC)=CC(O)=C3C(O)=C2C(=O)O1
- H2O (WATER; mnx:WATER), H2O, charge 0, SMILES [H]O[H]

The same reaction in each source database:
- Rhea 62872: (3S)-9,10-dihydroxy-7-methoxy-3-(2-oxopropyl)-1H,3H,4H-naphtho[2,3-c]pyran-1-one + NADPH + O2 + H(+) = semiviriditoxin + NADP(+) + H2O
